The proposed mechanism by which Y217N mutation in PATL2 impairs oocyte meiotic process
The Recurrent Mutation in PATL2 Inhibits Its Degradation Thus Causing Female Infertility Characterized by Oocyte Maturation Defect Through Regulation of the Mos-MAPK Pathway. Qiqi Cao, et al. Front Cell Dev Biol. 2021;9:628649. PMC7890943, F6

A schematic representation of the proposed mechanism by which Y217N mutation in PATL2 impairs oocyte meiotic process. The mutation p.Y217N in PATL2 decreased its ubiquitination level and led to its abnormal accumulation. Then, increased PATL2 repressed translational activity of Mos and impaired oocyte meiotic maturation. Addition of the activator of subsequent MAPK signaling partially rescued the impairment of meiotic maturation in PATL2 mutated oocytes. Further, it was speculated that some other mechanisms still remained in defect oocyte maturation influenced by PATL2 mutation.
